# SLC10A5, solute carrier family 10, member 5 (Homo sapiens)

Lipid-related gene in the LIPID MAPS Proteome Database (LMP001569). Gene ID 347051. UniProt Q5PT55.

Synonyms: P5
Alternate names: sodium/bile acid cotransporter 5; Na(+)/bile acid cotransporter 5; solute carrier family 10 member 5; solute carrier family 10 (sodium/bile acid cotransporter family), member 5
Map Location: 8q21.13
Similarity: Belongs to the bile acid:sodium symporter (BASS) (TC 2.A.28) family.
Subcellular Location: Membrane ; Multi-pass membrane protein .
GO function: bile acid:sodium symporter activity (IEA)
GO component: integral component of membrane (IEA)
Domains: Bile acid:sodium symporter/arsenical resistance protein Acr3